Relations of Homo sapiens RPL23AP65 in Comparative Toxicogenomics Database, through Pathway Commons

RPL23AP65 is affected by chloropicrin [PMID 26352163]; methylparaben [PMID 31745603].